Redox Homeostasis and Regulation in Pluripotent Stem Cells: Uniqueness or Versatility?
Redox Homeostasis and Regulation in Pluripotent Stem Cells: Uniqueness or Versatility?. Julia S. Ivanova, et al. Int J Mol Sci. 2021 Oct;22(20):10946. PMC8535588, F3

Redox signaling pathways participating in the regulation of cell differentiation, induction of pluri- and totipotency. The onset of these programs is accompanied by the early short-term ROS level increase, which mediates/stimulates the rearrangements of cell phenotypes and large-scale metabolic shifts. These shifts determine the prevalent energy production pathway corresponding to each cell phenotype. ROS, reactive oxygen species; NOX, NADPH oxidase; MP, mitochondrial pore, OXPHOS, oxidative phosphorylation pathway; PI3K, phosphatydylinositol-4,5-bisphosphate 3-kinase; AKT, protein kinase B; MAPK, mitogen-activated protein kinase; ERK, extracellular signal-related kinases; JNK, c-Jun N-terminal kinases; p38, p38 kinase; MAPK, mitogen-activated protein kinase; Nrf2, nuclear factor erythroid 2-related factor 2; NF-kB, nuclear factor kappa-light-chain-enhancer of activated B cells; HIF-1α, hypoxia-inducible factor 1α; FOXO1, forkhead box protein O1; PIAS4, protein inhibitor of activated STAT 4, 2C-like cells, transient cell population within PSC cell cultures that expresses high levels of transcripts found in two-cell (2C) embryos.

Possible Homo sapiens genes, matched automatically to the figure's text: PIAS4, AKT1, AKT2, AKT3, PIK3CA, PIK3CB, PIK3CD, PIK3CG, PIK3R3, PIK3R4, PIK3R5, PIK3R6, PIK3R1, PIK3R2, MAPK1, MAPK3, MAPK11, MAPK12, MAPK13, MAPK14, MAPK8, MAPK9, MAPK10, CRK, AIMP2, GRAP2, AHSA1, POLDIP2, GABPA, NFE2L2, NFKB1, HIF1A, FOXO1
